# Peripheral membrane protein;Cytoplasmic side
Organism: Homo sapiens
Source: UniProt location, features

Members (329):
ACAP1, ACBD3, ADCY10, ADD1, ADD2, ADD3, ADI1, AIF1, AIF1L, AMER1, AMPH, AP1B1, AP1G1, AP1G2, AP1M1, AP1M2, AP1S1, AP1S2, AP1S3, AP2A1, AP2A2, AP2B1, AP2M1, AP2S1, AP3B1, AP3B2, AP3D1, AP3M1, AP3M2, AP3S1, AP3S2, AP5M1, AP5S1, ARCN1, ARFGAP2, ARFGAP3, ARHGEF4, ARL1, ARL3, ARL6, ARRDC3, ARRDC4, ATP6V0D1, ATP6V1D, AZU1, BFSP1, BFSP2, BIN2, CACNB1, CACNB2
CADPS2, CAMK2B, CAMK2D, CAMK2G, CARMIL2, CASP4, CCDC32, CDC42BPB, CDIP1, CDK16, CFL1, CHMP2A, CIDEB, CLIP1, CLTA, CLTB, CLTC, CLTCL1, COBL, COG1, COG2, COG4, COPA, COPB1, COPB2, COPE, COPG1, COPG2, COPZ1, COPZ2, CORO1C, CPTP, CRCP, CTNNA1, CTNNA2, CTTN, CYLD, DBNL, DDN, DMD, DOCK8, DOK3, DTNBP1, DTX3L, DVL1, DVL2, EFCAB7, EHD1, EHD2, EHD3
EHD4, EIF5A, EIF5A2, EIF5AL1, EMC2, EMC8, EMC9, EPB41L3, EPS15, ERRFI1, ESR1, EZR, FABP6, FAM120A, FARP1, FBXO2, FCHO1, FCHO2, FCHSD2, FER, FERMT1, FERMT2, FES, FGR, FKBP1A, FMN1, FMN2, FNBP1, FNBP1L, FOXO3, FRMD6, FRMPD1, GAD2, GAP43, GBA2, GCA, GEM, GK3, GNAI1, GOLGA2, GOLPH3, GOLPH3L, GORASP1, GPSM1, GRB7, HAX1, HGS, HSPA8, ILK, INPP5B
INPP5E, IQCE, IRS4, ITCH, KCNAB1, KCNAB2, KIF1A, KIF5B, KLC2, LAMTOR2, LAMTOR3, LCP1, LIMS1, LIMS2, LITAF, LSP1, MAP3K7, MAPT, MAST1, MAST2, MBP, MCF2L, MITD1, MLIP, MPDZ, MSN, MTFR1L, MTMR1, MTMR6, MTMR7, MTMR9, MTOR, MX1, MYZAP, NAA60, NCF1, NCF4, NF2, NOSTRIN, NOXO1, NUMB, NUP155, NUP42, NUP54, NUP58, OSBPL2, PACSIN1, PACSIN2, PACSIN3, PARVA
PARVB, PARVG, PDCD10, PDLIM4, PDXP, PIP5K1C, PLA2G4D, PLA2G4E, PLEKHH2, PLEKHM2, PLIN3, PML, PPP1R15A, PRICKLE3, PRX, PTK2, PTK2B, PTPN1, PTPN3, PTPN4, QTRT1, QTRT2, RAB7A, RACGAP1, RANGRF, RAPH1, RAPSN, RCC2, RDX, RGS1, RGS7, RGS8, RSAD2, S100A6, SCGN, SCOC, SEC13, SEC23A, SEC23B, SEC23IP, SEC24A, SEC24B, SEC24C, SEC24D, SEC31A, SEC31B, SGIP1, SHB, SMAP1, SMCP
SMURF1, SNAP91, SNAPIN, SNTA1, SNTB1, SNTG2, SNX1, SNX10, SNX11, SNX12, SNX13, SNX15, SNX16, SNX17, SNX18, SNX19, SNX2, SNX20, SNX21, SNX22, SNX24, SNX30, SNX33, SNX4, SNX5, SNX6, SNX7, SNX8, SNX9, SOCS7, SOX10, SPIRE1, SPIRE2, SPRED2, SPRY4, SRI, SRPRA, STAC, STAC2, STAC3, STAM, STAM2, STARD13, STEEP1, STMN2, STOM, SVIL, SYMPK, SYN3, SYTL1
TAB1, TAMALIN, TAX1BP3, TIAM1, TJP1, TJP2, TJP3, TLN1, TLN2, TNK2, TNS2, TOM1L1, TOMM34, TPR, TRAF4, TSG101, TUB, TULP1, UTRN, VCL, VEPH1, VPS11, VPS16, VPS18, VPS33A, VPS33B, WDFY3, WIPI2, ZC3H12A